ureide biosynthesis

Organisms with evidence: Glycine max
Source: PlantCyc 17.0

Reactions in order:
[inosine 5'-phosphate degradation]
1. IMP + H2O + NAD+ <=> XMP + NADH + H+ (EC 1.1.1.205; IMP-DEHYDROG-RXN)
   enzyme: IMP dehydrogenase [Glycine max], gene not recorded; located in plastid; evidence: PMID 11566360. Note: The cDNA encoding inosine monophosphate dehydrogenase (IMPDH) catalyzing the oxidation of inosine monophosphate (IMP) to xanthosine monophosphate (XMP) was isolated from nodules of Glycine max, recombinantly expressed in E. coli, and characterized. The cloned cDNA restored IMPDH activity in an E. coli mutant strain.
2. XMP + H2O => xanthosine + phosphate (EC 3.1.3.5; XMPXAN-RXN)
   no enzyme is linked to this step in the database
3. xanthosine + phosphate <=> xanthine + α-D-ribose-1-phosphate (EC 2.4.2.1; XANTHOSINEPHOSPHORY-RXN)
   no enzyme is linked to this step in the database
4. xanthine + NAD+ + H2O <=> urate + NADH + H+ (EC 1.17.1.4; RXN0-901)
   enzyme: xanthine dehydrogenase [Glycine max], gene not recorded; evidence: PMID 6960807
   enzyme: xanthine dehydrogenase [Arabidopsis thaliana], encoded by AT4G34890; inhibited by allopurinol, potassium cyanide, p-hydroxymercuribenzoate. Note: Arabidopsis has two xanthine dehydrogenase genes, AtXDH1 and AtXDH2 that are tandemly duplicated and highly homologous. Both genes are ubiquitously expressed, with AtXDH1 showing altered transcript level in response to aging, senescence, salt and cold stress, and ABA treatment. Both proteins contain a N-terminal domain for binding of two iron-sulfur clusters of the [2Fe-2S] type, followed by a FAD/NAD binding domain, and a C-terminal Moco binding domain. Heterologous expression and characterization of AtXDH1 indicated it is a strict dehydrogenase, not an oxidase. NAD+ but not molecular oxygen acted as the electron acceptor. The enzyme efficiently catalyzes the oxidation of both hypoxanthine and xanthine.
   enzyme: xanthine dehydrogenase [Arabidopsis thaliana], encoded by AT4G34890. Note: Arabidopsis has two xanthine dehydrogenase genes, AtXDH1 (At4G34890) and AtXDH2 (At4G34900) that are tandemly duplicated and highly homologous. Both genes are ubiquitously expressed, with AtXDH1 showing altered transcript level in response to aging, senescence, salt and cold stress, and ABA treatment. Both proteins contain a N-terminal domain for binding of two iron-sulfur clusters of the [2Fe-2S] type, followed by a FAD/NAD binding domain, and a C-terminal Moco binding domain. Heterologous expression and characterization of AtXDH1 indicated it is a strict dehydrogenase, not an oxidase. NAD+ but not molecular oxygen acted as the electron acceptor. The enzyme efficiently catalyzes the oxidation of both hypoxanthine and xanthine.
[urate conversion to allantoin I]
5. urate + dioxygen + H2O => (S)-5-hydroxyisourate + hydrogen peroxide (EC 1.7.3.3; URATE-OXIDASE-RXN)
   enzyme: urate hydroxylase [Glycine max], encoded by G-10284; inhibited by xanthine (competitive); evidence: PMID 6685457, 16667995, 16453488, 9125493. Note: The factor-independent urate hydroxylase from Glycine max has been purified 45-fold to a near-homogeneous state. The enzyme catalyzes the conversion of urate to 5-hydroxyisourate which is then converted to allantoin via 5-hydroxy-2-oxo-4-ureido-2,5-dihydro-1H imidazole-5-carboxylate. The reaction, which generates hydrogen peroxide, is carried out in the peroxisomes of uninfected cells of root nodules [PMID 7201988, 16593585]. The enzyme was initially reported to exist as either a monomer or a dimer but later shown to form a homotetramer. It contains one copper atom per subunit, but apparently the copper is not covalently bound, and its kinetic mechanism has been determined. The enzyme has been cloned and expressed successfully in E. coli.
6. (S)-5-hydroxyisourate + H2O => (S)-2-oxo-4-hydroxy-4-carboxy-5-ureidoimidazoline + H+ (EC 3.5.2.17; 3.5.2.17-RXN)
   enzyme: hydroxyisourate hydrolase [Glycine max], encoded by HIUHase; evidence: PMID 10567345, 12481089. Note: It has previously been thought that allantoin is the product of the reaction catalyzed by factor-independent urate hydroxylase. However, it has established that factor-independent urate hydroxylase catalyzes the conversion of urate to 5-hydroxyisourate. 5-hydroxyisourate is relatively unstable, and in vitro decomposes to yield allantoin, but this is unlikely to be the physiologically relevant mechanism of allantoin formation because its half-life is approximately 20 min and its decomposition yields racemic allantoin, while organisms contain mostly the S-allantoin enantiomer. An enzyme that catalyzes the hydrolysis of the N1-C6 bond of 5-hydroxyisourate, forming 5-hydroxy-2-oxo-4-ureido-2,5-dihydro-1H imidazole-5-carboxylate, has been discovered and isolated from Glycine max. It is assumed that the product of this reaction forms allantoin spontaneously. The gene encoding the enzyme has been cloned and expressed in E. coli and was active. The recombinant enzyme was purified to homogeneity. The enzyme shows considerable homology with members of the β-glucosidase family of enzymes. Transcripts could be detected in leaves, stems, roots, and nodules, but were more abundant in nodules than in other tissues. Immunogold electron microscopy showed that the enzyme is present in the peroxisomes.
   enzyme: hydroxyisourate hydrolase [Arabidopsis thaliana], gene not recorded (protein S-allantoin synthase); located in peroxisome; evidence: PMID 17567580, 20167108, 20511299. Note: S-allantoin synthase from Arabidopsis thaliana col is a bifunctional enzyme that catalyzes the last two steps in the pathway converting urate to S-allantoin based on in vitro assays using a recombinant enzyme [PMID 20167108, 20511299]. While most organisms have two separate genes for these two enzymes, in Arabidopsis thaliana col the genes have fused to encode a single polypeptide [PMID 17567580, 20167108, 20511299]. The decarboxylase portion of the enzyme was amplified and used to produce a stand-alone decarboxylase enzyme. It was crystalized in the presence of S-allantoin, and the crystal structure was solved at a resolution of 2.5 Å. The OHCU decarboxylase portion of the protein formed a dimer in this crystal. However, later gel filtration chromatography experiments using a recombinant version of the full-length protein suggested that it forms a homotetramer. TTL is different from other known decarboxylases in having no metal cofactors. A mechanism explaining the ability of the enzyme to produce only the S enantiomer of allantoin has been proposed. Two alternatively spliced versions of the TTL transcript give rise to two proteins with different subcellular localizations: a longer peroxisomally-targeted protein (AT5G58220.1) and a slightly shorter cytoplasmic protein (AT5G58220.3). Both have roughly equivalent enzymatic activity in vitro, but, allantoin biosynthesis is believed to occur in the peroxisome. These alternative splice forms appear to have been conserved throughout angiosperms. The protein and nucleotide sequences linked to this protein refer to the peroxisomal splice variant (AT5G58220.1).
7. H+ + (S)-2-oxo-4-hydroxy-4-carboxy-5-ureidoimidazoline => (S)-(+)-allantoin + CO2 (EC 4.1.1.97; RXN-6201)
   enzyme: OHCU decarboxylase [Arabidopsis thaliana], gene not recorded (protein S-allantoin synthase); located in peroxisome; evidence: PMID 17567580, 20167108, 20511299. Note: S-allantoin synthase from Arabidopsis thaliana col is a bifunctional enzyme that catalyzes the last two steps in the pathway converting urate to S-allantoin based on in vitro assays using a recombinant enzyme [PMID 20167108, 20511299]. While most organisms have two separate genes for these two enzymes, in Arabidopsis thaliana col the genes have fused to encode a single polypeptide [PMID 17567580, 20167108, 20511299]. The decarboxylase portion of the enzyme was amplified and used to produce a stand-alone decarboxylase enzyme. It was crystalized in the presence of S-allantoin, and the crystal structure was solved at a resolution of 2.5 Å. The OHCU decarboxylase portion of the protein formed a dimer in this crystal. However, later gel filtration chromatography experiments using a recombinant version of the full-length protein suggested that it forms a homotetramer. TTL is different from other known decarboxylases in having no metal cofactors. A mechanism explaining the ability of the enzyme to produce only the S enantiomer of allantoin has been proposed. Two alternatively spliced versions of the TTL transcript give rise to two proteins with different subcellular localizations: a longer peroxisomally-targeted protein (AT5G58220.1) and a slightly shorter cytoplasmic protein (AT5G58220.3). Both have roughly equivalent enzymatic activity in vitro, but, allantoin biosynthesis is believed to occur in the peroxisome. These alternative splice forms appear to have been conserved throughout angiosperms. The protein and nucleotide sequences linked to this protein refer to the peroxisomal splice variant (AT5G58220.1).

Genes (3): AT4G34890, G-10284, HIUHase

Identifier: URSIN-PWY
Pathway class: Amide, Amidine, Amine, and Polyamine Biosynthesis
Sub-pathways: urate conversion to allantoin I; inosine 5'-phosphate degradation
Linked pathways: allantoin -> superpathway of allantoin degradation in plants
Expected taxonomic range: Fabaceae
References: PMID 16662061

Summary:
Nitrogen is frequently the limiting nutrient for growth of many crop plants. Legumes solved this problem by establishing a symbiotic relationship with bacteria from the genus Bradyrhizobium, which contain the enzyme nitrogenase. Nitrogenase catalyzes the conversion of atmospheric dinitrogen to ammonia, which can be used to meet the plant's metabolic nitrogen requirements. Before the fixed nitrogen can be used by the plant, it must be converted into organic forms that can be transported throughout the plant and further metabolized. There are two major forms of organic nitrogen compounds that can be transported - amides (such as L-asparagine and L-glutamine) and ureides (such as allantoin and allantoate). Temperate-region legumes, such as pea, are amide exporters, while legumes of tropical origin, such as soybean, kidney bean, and peanut, export nitrogen in the forms of ureides. Isotope-labeling studies performed with tropical legumes demonstrate that ammonia produced from dinitrogen reduction is rapidly converted into allantoin and allantoate, and that up to 95% of the nitrogen in the xylem sap in nodulated soybeans is in the form of ureides [PMID 16662061]. The ammonia generated by the bacteria is first converted into the amino acid L-glutamine and then incorporated into IMP (IMP), a purine synthesized de novo during nitrogen fixation by roots (see superpathway of purine nucleotides de novo biosynthesis I). Our knowledge of ureide biosynthesis in non-legume plants, such as Arabidopsis, is very limited. This pathway is computationally predicted solely based on the existence of gene homologs. Note: Enzymes supported by experimental evidence are shown in bold on pathway diagrams. We have also incorporated genes that were computationally annotated as enzymes, as well as their assignments to pathways from species-specific pathway databases such as aracyc (Arabidopsis thaliana col) or ricecyc (Oryza sativa Japonica Group). The existence of the pathway in the listed species may have only been computationally predicted by species-specific pathway databases. Click the evidence icons next to the pathway to see more details.
